The Occludin (Occludin) Family (TC 9.B.41)
==========================================

Transporter Classification Database family. Class 9: Incompletely Characterized Transport Systems; subclass 9.B: Putative transport proteins. Superfamily: Tetraspan Junctional Complex Protein or MARVEL (4JC) Superfamily.

The organization of metazoa is based on the formation of tissues and on tissue-typical functions, and these in turn are based on cell-cell connecting structures. In vertebrates, four major forms of cell junctions have been classified, and the molecular compositions of them have been elucidated (Franke, 2009). Desmosomes, which connect epithelial and some other cell types, and the almost ubiquitous adherens junctions are based on closely cis-packed glycoproteins, cadherins, which are associated head-to-head with those of the hemi-junction domain of an adjacent cell. Their cytoplasmic regions assemble sizable plaques of special proteins anchoring cytoskeletal filaments. Tight junctions (TJs) and gap junctions (GJs) are formed by tetraspan proteins (claudins and occludins, or connexins and innexins, respectively). They are arranged head-to-head as TJ seal bands or as paracrystalline connexin/innexin channels, allowing intercellular exchange of small molecules. The parallel discoveries of the four types of junctional protein families are described by Franke (2009) from a historical standpoint. Occludins are constituents of tight junctions in animals and are unique markers of these structures. They are present in polarized endothelial and epithelial tissue barriers. Occludin is able to oligomerize and form tight junction strands by homologous and heterologous interactions, but it has no direct tightening function. They have been implicated in mediating the Leak Pathway of epithelial cells (Monaco et al. 2021). Its oligomerization is affected by pro- and antioxidative agents or processes. Phosphorylation of occludin has been described at multiple sites and is proposed to play a regulatory role in tight junction assembly and maintenance and, hence, to influence tissue barrier characteristics. Redox-dependent signal transduction mechanisms are among the pathways modulating occludin phosphorylation and function. Blasig et al. (2011) discussed the concept that occludin plays a key role in the redox regulation of tight junctions, which has a major impact in pathologies related to oxidative stress and corresponding pharmacologic interventions. The MARVEL transmembrane motif of occludin has been shown to mediate oligomerization and targeting of the protein to the basolateral surface in epithelia (Yaffe et al., 2012). Tetrandrine, a bisbenzyl isoquinoline alkaloid, attenuates intestinal epithelial barrier defects caused by colitis through promoting the expression of occludin (Chu et al. 2021). Zonulin (8.A.131.1.15) regulates the barrier function of tight junctions (Tash et al. 2012). The 4 TMS proteins are believed to form a superfamily together with claudins (1.H.1), connexins (1.A.24) and innexins (1.A.25) as well as others for a total of 15 families within the Tetraspan (4 TMS) Junctional Complex (4JC) Superfamily. (Chou et al. 2017).